MNXR121902: RXN-7143.c

Reaction: diphosphate (MNXM11) + wighteone (MNXM22454) = dimethylallyl diphosphate (MNXM132) + genistein (MNXM1476) + H(+) (MNXM1)
Mass and charge balanced.
EC numbers: 2.5.1; 2.5.1.-; 2.5.1.1 (dimethylallyltranstransferase)

The same reaction in each source database:
- MetaCyc RXN-7143: genistein + prenyl diphosphate => wighteone + diphosphate
- ModelSEED rxn24249 (RXN-7143.c): DMAPP + Genistein = PPi + H+ + Wighteone
- ModelSEED rxn28335 (RXN-7143.d): DMAPP + Genistein = PPi + H+ + Wighteone
